Curated chemical-gene interactions, Comparative Toxicogenomics Database
Organism: Acipenser oxyrinchus oxyrinchus

The compound results in increased expression of mRNA:
- CYP1A (PMID 21543048)

Compound: Tetrachlorodibenzodioxin (MeSH D013749)
